p-cumic alcohol:NAD+ oxidoreductase
KEGG reaction R02565

[Equation]
Betaine aldehyde + NAD+ + H2O <=> Betaine + NADH + 2 H+

[Compounds]
* H2O (C00001, H2O)
* NAD+ (C00003, C21H28N7O14P2)
* NADH (C00004, C21H29N7O14P2)
* H+ (C00080, H)
* Betaine aldehyde (C00576, C5H12NO)
* Betaine (C00719, C5H11NO2)

[Substrate-product pairs]
* NAD+ / NADH (RC00001)
* Betaine aldehyde / Betaine (RC00080)

[Pathways]
* Glycine, serine and threonine metabolism (map00260)
* One carbon pool by folate (map00670)
* Metabolic pathways (map01100)

[Modules]
* Betaine biosynthesis, choline => betaine (M00555)

[Enzymes]
* betaine-aldehyde dehydrogenase (EC 1.2.1.8)

[Orthologs]
* betaine-aldehyde dehydrogenase (betB, gbsA, K00130): Arabidopsis ALDH10A8, ALDH10A9; E. coli betB
* aldehyde dehydrogenase family 7 member A1 (ALDH7A1, K14085): human ALDH7A1; Arabidopsis ALDH7B4

[Cross-references]
* RHEA: 15308
